Target: TMEM54
Organism: Homo sapiens
Identifier: Q969K7
Protein name: Transmembrane protein 54

Regulation collected from pathway and interaction resources:
1. Signalling regulators without a cited paper, each acts on TMEM54: ATM [SPIKE]
2. hsa-miR-199a-5p targets the mRNA of TMEM54 [miRTarBase; PMID 22903020]

Intercellular roles and location: intracellular, transmembrane